# Bipolar I disorder
Organism: Homo sapiens
Source: DisGeNet, disease

Members (16):
BCL2, CCL2, DAO, EGR1, EGR4, GADL1, GRIK3, HSPA5, KAT6B, NR2E1, NRG3, NRXN3, PON1, SLC22A16, TRPC7, XBP1